Kinetic measurements of one enzymatic reaction
Gallus gallus: inositol-trisphosphate 3-kinase (EC 2.7.1.127), ip3ka (Q9YH86). Source: Rat inositol 1,4,5-trisphosphate 3-kinase C is enzymatically specialized for basal cellular inositol trisphosphate phosphorylation and shuttles actively between nucleus and cytoplasm (PMID 12649294).
  - forward direction; recombinant; pH 7.5, 30 °C; Km(Inositol 2,4,5-trisphosphate) 3.9e-06 M, Vmax 6.367e-06 katal g^-1
Rattus norvegicus: inositol-trisphosphate 3-kinase (EC 2.7.1.127), Itpkb (P42335). Source: Rat inositol 1,4,5-trisphosphate 3-kinase C is enzymatically specialized for basal cellular inositol trisphosphate phosphorylation and shuttles actively between nucleus and cytoplasm (PMID 12649294).
  - forward direction; recombinant; pH 7.5, 30 °C; Vmax 1.917e-07 katal g^-1, Km(Inositol 2,4,5-trisphosphate) 1.3e-06 M
  - forward direction; activated by Calmodulin; cofactor Ca2+; recombinant; pH 7.5, 30 °C; Km(Inositol 2,4,5-trisphosphate) 4.6e-06 M, concentration(Ca2+) 2e-05 M, concentration(Calmodulin) 1e-07 M, Vmax 4.083e-07 katal g^-1
Rattus norvegicus: inositol-trisphosphate 3-kinase (EC 2.7.1.127), Itpkc (Q80ZG2). Source: Rat inositol 1,4,5-trisphosphate 3-kinase C is enzymatically specialized for basal cellular inositol trisphosphate phosphorylation and shuttles actively between nucleus and cytoplasm (PMID 12649294).
  - forward direction; tissue tongue epithelium; rate law Michaelis-Menten; recombinant; pH 7.5, 30 °C; concentration(Inositol 2,4,5-trisphosphate) 0 to 1.6e-05 M, Km(Inositol 2,4,5-trisphosphate) 1.51e-06 M, Vmax 8.59e-07 katal g^-1, concentration(ATP) 0.0005 M
  - forward direction; tissue tongue epithelium; activated by Calmodulin; cofactor Ca2+; rate law Michaelis-Menten; recombinant; pH 7.5, 30 °C; Km(Inositol 2,4,5-trisphosphate) 4.93e-06 M, Vmax 1.518e-06 katal g^-1, concentration(ATP) 0.0005 M, concentration(Ca2+) 2e-05 M, concentration(Calmodulin) 1e-07 M, concentration(Inositol 2,4,5-trisphosphate) 0 to 1.6e-05 M

Reaction: ATP + Inositol 2,4,5-trisphosphate <-> ADP + Inositol 2,4,5,6-tetrakisphosphate (SABIO-RK)